Lipopolysaccharide biosynthesis in Bradyrhizobium sp. (strain BTAi1 / ATCC BAA-1182)

Class: Bacterial outer membrane biogenesis

Member: 2-dehydro-3-deoxyphosphooctonate aldolase, gene kdsA (BBta_4474), UniProt A5EK16, EC 2.5.1.55
  D-arabinose 5-phosphate + phosphoenolpyruvate + H2O = 3-deoxy-alpha-D-manno-2-octulosonate-8-phosphate + phosphate [RHEA:14053]
  Location: Cytoplasm
  Evidence for the pathway: by sequence model
Member: 3-deoxy-manno-octulosonate cytidylyltransferase, gene kdsB (BBta_7057), UniProt A5ERZ6, EC 2.7.7.38
  3-deoxy-alpha-D-manno-oct-2-ulosonate + CTP = CMP-3-deoxy-beta-D-manno-octulosonate + diphosphate [RHEA:23448]
  Location: Cytoplasm
  Function: Activates KDO (a required 8-carbon sugar) for incorporation into bacterial lipopolysaccharide in Gram-negative bacteria.
  Evidence for the pathway: by sequence model
